A KEGG ortholog group

Functional classification:
- KEGG Orthology (KO) > Not Included in Pathway or Brite > Unclassified: metabolism > Energy metabolism

This ortholog is energy-converting hydrogenase B subunit P.
KEGG ortholog K14125
Symbol: ehbP

References:
- Thauer RK et al. Methanogenic archaea: ecologically relevant differences in energy conservation. Nat Rev Microbiol 6:579-91 (2008) doi:10.1038/nrmicro1931
- Tersteegen A and Hedderich R. Methanobacterium thermoautotrophicum encodes two multisubunit membrane-bound [NiFe] hydrogenases. Transcription of the operons and sequence analysis of the deduced proteins. Eur J Biochem 264:930-43 (1999) doi:10.1046/j.1432-1327.1999.00692.x
- Anderson I et al. Genomic characterization of methanomicrobiales reveals three classes of methanogens. PLoS One 4:e5797 (2009) doi:10.1371/journal.pone.0005797
